Pathway figure: Hypothetical model of how ceramides could control PD permeability
Paper: Lipid Raft, Regulator of Plasmodesmal Callose Homeostasis. Arya Bagus Boedi Iswanto, et al. Plants (Basel). 2017 Jun;6(2):15. PMC5489787, F1

Caption: Hypothetical model of how ceramides could control PD permeability. Sterol and sphingolipid biosynthesis begins at the endoplasmic reticulum (ER), and these molecules are subsequently transported to the plasma membrane by the vesicle-mediated exocytosis pathway to form lipid rafts, preferentially at plasmodesma (PD) membranes. Eventually, PD membranes are enriched by lipid raft formation (A). The excessive ceramide in acd5 and erh1 mutant plants enables the salicylic acid (SA)-mediated upregulation of PD LOCATED PROTEIN (PDLP) and CALLOSE SYNTHASE1 (CalS1) transcript levels to induce plasmodesmata callose (PDC) accumulation (B); SA-mediated PDLP and CalS1 activation can also be directly upregulated during infection with a biotrophic pathogen such as powdery mildew (B). Blue arrows, trafficking; black arrows, signaling; Question mark, not enough evidence that explains how the lipid raft–enriched vesicle controls plasmodesmata callose directly.
